# high-osmolarity-induced transcription protein 1
KEGG ortholog K19815
Symbol: HOT1

Pathways:
MAPK signaling pathway - yeast (map04011)

Functional classification:
KEGG Orthology (KO) > Brite Hierarchies > Protein families: genetic information processing > Transcription factors
Transcription factors > Eukaryotic type > Other transcription factors > Others

Genes in model organisms:
Saccharomyces cerevisiae (budding yeast): HOT1

References:
Rep M et al. Osmotic stress-induced gene expression in Saccharomyces cerevisiae requires Msn1p and the novel nuclear factor Hot1p. Mol Cell Biol 19:5474-85 (1999) doi:10.1128/MCB.19.8.5474
Rep M et al. The transcriptional response of Saccharomyces cerevisiae to osmotic shock. Hot1p and Msn2p/Msn4p are required for the induction of subsets of high osmolarity glycerol pathway-dependent genes. J Biol Chem 275:8290-300 (2000) doi:10.1074/jbc.275.12.8290
